Automatic matches of the figure's words to Homo sapiens gene names (unchecked): MTOR, CTNNB1, SST, KRAS, SOS1, AXIN2, JUND, CDKN1B, CDKN2C, PRMT5, GAS1, SMAD3
Automatic matches of the figure's words to Mus musculus gene names (unchecked): Mtor, Ctnnb1, Sst, Kras, Sos1, Axin2, Jund, Cdkn1b, Cdkn2c, Prmt5, Gas1, Smad3, Tsp1

Caption: Menin-associated pathways with potential targeted therapies. Menin, which is encoded by the MEN1 gene, has roles in the nucleus and cytoplasm, and loss of menin expression (represented by grey boxes in the diagram) results in increased cell proliferation by multiple different pathways. Thus, in the nucleus, menin: interacts with the transcription factor JunD and the protein arginine methyltransferase (PRMT) 5 to repress transcription of target genes, for example Gastrin and Gas1, respectively,; binds to mixed linage leukaemia proteins MLL1 and/or MLL2, and Smad3, which is a TGF-β signalling component, to promote transcription of target genes–; and regulates the Wnt pathway by preventing β-catenin from entering the nucleus and therefore preventing transcription of Wnt pathway target genes,. In the cytoplasm, menin inhibits: the mTOR pathway, by binding to Akt, which is downstream of PI3K that is part of the RTK signalling pathway, and preventing its translocation to the plasma membrane; and K-Ras induced proliferation, by possible inhibition of ERK dependent phosphorylation and prevention of the interaction between SOS and K-Ras,. These advances in understanding the function of menin, have helped to identify potential new and targeted therapies (indicated in blue), which include: mTOR inhibitors; Wnt pathway inhibitors e.g. β-catenin antagonists; epigenetic modulators; MEN1 gene replacement; analogues of thrombospondin-1 (TSP1), which interact and alter TGF-β signalling, that includes the menin-interacting protein Smad3; RTK inhibitors; and somatostatin analogues which act on a broader spectrum of SSTRs. All pathways affect proliferation (shown in the cytoplasm only), which involves both nuclear and cytoplasmic process and mechanisms; RTK – receptor tyrosine kinase; GF – growth factor; P13K – phosphoinositide 3-kinase; Akt – protein kinase B; mTOR – mechanistic target of rapamycin; FRZ – fizzled; MLL – mixed lineage leukemia; CDKN – cyclin dependent kinase inhibitor; PRMT5 – protein arginine N-methytransferase 5; GAS1 – growth arrest specific 1; SMAD3 – mothers against decapentaplegic hormone 3; TGFβ(R) – transforming growth factor beta (receptor); TSP1 – thrombospondin 1; SST(R) – somatostatin (receptor); SOS1 – sons of sevenless 1; RASSF1A – ras associated domain family member 1 isoform A; MEK – mitogen activated protein kinase kinase; ERK – extra signal-related kinase.
Paper: Current and Emerging Therapies for Pancreatic Neuroendocrine Tumours in Patients with or without Multiple Endocrine Neoplasia Type 1. Morten Frost, et al. Nat Rev Endocrinol. 2018 Apr 1;14(4):216-227. PMC6538535, F3
Pathway figure: Menin-associated pathways with potential targeted therapies
